Peptidoglycan polymer (n subunits) (cpd15665) in ModelSEED biochemistry

formula C80H125N16O42R, charge -4, mass 1982.0

Formed in:
- Undecaprenyl-diphospho-N-acetylmuramoyl--N-acetylglucosamine-L-ala-D-glu-meso-2-6-diaminopimeloyl-D-ala-D-ala + Peptidoglycan polymer (n-1 subunits) <=> H+ + Bactoprenyl diphosphate + Peptidoglycan polymer (n subunits) (rxn10199)
Consumed in:
- 0.0145 tcam + 0.453 Peptidoglycan polymer (n subunits) + 0.016 glycerol teichoic acid (n=45), linked, unsubstituted + 0.0112 glycerol teichoic acid (n=45), linked, D-ala substituted + 0.00808 glycerol teichoic acid (n=45), linked, glucose substituted <=> Cell wall of B. subtilis + 0.48828 Peptidoglycan polymer (n-1 subunits) (rxn10198)
- 0.000129 lipopolysaccharide (Ecoli) + 0.000505 Peptidoglycan polymer (n subunits) <=> 0.000505 Peptidoglycan polymer (n-1 subunits) + Gram negative cell wall (rxn11922)
- 1.25e-05 tcam + 0.000168 Peptidoglycan polymer (n subunits) + 1.99e-05 glycerol teichoic acid (n=45), linked, unsubstituted + 1.44e-05 glycerol teichoic acid (n=45), linked, D-ala substituted + 1.07e-05 glycerol teichoic acid (n=45), linked, glucose substituted + 0.167 Lipoteichoic acid content <=> 0.000213 Peptidoglycan polymer (n-1 subunits) + Gram positive cell wall (rxn11923)